Regulon: RbsR regulon
Organism: Pseudomonas putida KT2440
Source: RegPrecise 3
Regulator type: Transcription factor
Regulation mode: repressor
Size: 7 genes in 1 operons
Method: comparative genomics reconstruction; positions are relative to the first gene's start codon
Biological process: Ribose utilization
Effector: Ribose
Regulator family: LacI
Regulator locus tag: PP2457
Regulog: RbsR - Pseudomonadaceae

Regulated operons:
- rbsB-rbsA-rbsC-rbsR-rbsK-rbsD-uriH. Site: CAACGCAAACGTTTGCTATC at -53 (score 6.4). Genes: rbsB (PP2454): Ribose ABC transport system, periplasmic ribose-binding protein RbsB (TC 3.A.1.2.1); rbsA (PP2455): Ribose ABC transport system, ATP-binding protein RbsA (TC 3.A.1.2.1); rbsC (PP2456): Ribose ABC transport system, permease protein RbsC (TC 3.A.1.2.1); rbsR (PP2457): Transcriptional repressor of ribose utilization, LacI family; rbsK (PP2458): Ribokinase (EC 2.7.1.15); rbsD (PP2459): D-ribose pyranase (D-ribose mutarotase) (EC 5.5.1.n1); uriH (PP2460): Inosine-uridine preferring nucleoside hydrolase (EC 3.2.2.1).
